Reaction: NADH + Acceptor = a reduced two electron carrier + NAD(+)
Not balanced or not checked.

The same reaction in each source database:
- ModelSEED: NADH + H+ + Acceptor = NAD + Donor-H2
- ModelSEED: NADH + Acceptor = NAD + Donor-H2

Names: DPNH diaphorase; NADH dehydrogenase; NADH diaphorase; NADH hydrogenase; NADH oxidoreductase; NADH-DEHYDROGENASE-RXN.c; NADH-menadione oxidoreductase; NADH2 dehydrogenase; NADH:(acceptor) oxidoreductase; NADH:acceptor oxidoreductase; NADH:cytochrome c oxidoreductase; beta-NADH dehydrogenase dinucleotide; cytochrome c reductase; diaphorase; dihydrocodehydrogenase I dehydrogenase; dihydronicotinamide adenine dinucleotide dehydrogenase; diphosphopyridine diaphorase; reduced diphosphopyridine nucleotide diaphorase; type 1 dehydrogenase; NADH-DEHYDROGENASE-RXN.m; NADH-DEHYDROGENASE-RXN.d
EC numbers: 1.6.99.3 (Deleted entry)
Source identifiers: ModelSEED rxn17260, ModelSEED rxn28022, ModelSEED rxn38180
MetaNetX MNXR116080
